A KEGG ortholog group

[Reactions catalysed]
2-Amino-5-formylamino-6-(5-phospho-D-ribosylamino)pyrimidin-4(3H)-one + H2O <=> 2,5-Diamino-6-(5-phospho-D-ribosylamino)pyrimidin-4(3H)-one + Formate (R09374)

[Pathways]
Riboflavin metabolism (map00740)
Metabolic pathways (map01100)

[Functional classification]
Enzymes > 3. Hydrolases > 3.5  Acting on carbon-nitrogen bonds, other than peptide bonds > 3.5.1  In linear amides > 3.5.1.102  this ortholog

This ortholog is 2-amino-5-formylamino-6-ribosylaminopyrimidin-4(3H)-one 5'-monophosphate deformylase.
KEGG ortholog K14653
Symbol: arfB
EC: 3.5.1.102

[Cross-references]
COG: COG1402
GO: 0043729

[References]
Grochowski LL et al. An iron(II) dependent formamide hydrolase catalyzes the second step in the archaeal biosynthetic pathway to riboflavin and 7,8-didemethyl-8-hydroxy-5-deazariboflavin. Biochemistry 48:4181-8 (2009) doi:10.1021/bi802341p
